EC 2.7.2.3: phosphoglycerate kinase (BRENDA) (part 8 of 10)
Reaction: ATP + 3-phospho-D-glycerate = ADP + 3-phospho-D-glyceroyl phosphate

Kouril, T.; Esser, D.; Kort J.; Westerhoff, H.V.; Siebers, B.; Snoep, J.L. Intermediate instability at high temperature leads to low pathway efficiency for an in vitro reconstituted system of gluconeogenesis in Sulfolobus solfataricus (2013), FEBS J., 280, 4666-4680.
Organisms: Saccharolobus solfataricus, Saccharolobus solfataricus P2
Protein: pgk (P50317) [Saccharolobus solfataricus, Saccharolobus solfataricus P2]
Reaction and mechanism: ATP + 3-phospho-D-glycerate = ADP + 3-phospho-D-glyceroyl phosphate (an ordered mechanism is assumed where 3-phospho-D-glycerate and 3-phospho-D-glyceroyl phosphate bind before ADP and ATP, respectively) [Saccharolobus solfataricus]
Substrates and products: ATP + 3-phospho-D-glycerate <=> ADP + 3-phospho-D-glyceroyl phosphate [Saccharolobus solfataricus, Saccharolobus solfataricus P2]
Inhibitors (-): ADP [Saccharolobus solfataricus]
Ki: 1.14 mM for ADP (70°C, pH 6.5) [Saccharolobus solfataricus]
KM: the enzyme shows hyperbolic saturation kinetics for 3-phospho-D-glycerate, ATP and 3-phospho-D-glyceroyl phosphate. For ADP it shows a high affinity binding for the reaction in the reverse direction and a low affinity inhibitory effect for the forward as well as the reverse reaction [Saccharolobus solfataricus]; 0.085 mM for ADP (70°C, pH 6.5) [Saccharolobus solfataricus]; 0.54 mM for 3-phospho-D-glycerate (70°C, pH 6.5) [Saccharolobus solfataricus]; 5.6 mM for 3-phospho-D-glyceroyl phosphate (70°C, pH 6.5) [Saccharolobus solfataricus]; 9.7 mM for ATP (70°C, pH 6.5) [Saccharolobus solfataricus]
Function: physiological function (gluconeogenic pathway) [Saccharolobus solfataricus]
pH optimum: 6.5 (assay at) [Saccharolobus solfataricus]
Temperature optimum: 70 °C (assay at) [Saccharolobus solfataricus]
Cloning: expression in Escherichia coli [Saccharolobus solfataricus]
Names used: PGK [Saccharolobus solfataricus]; SSO0527 (locus name) [Saccharolobus solfataricus]

Yu, J.P.; Ladapo, J.; Whitman, W.B. Pathway of glycogen metabolism in Methanococcus maripaludis (1994), J. Bacteriol., 176, 325-332.
Organisms: Methanococcus maripaludis
Specific activity: 0.02 µmol/min/mg (pH 8.1, 37°C, activity in undialyzed cell extracts)
Function: physiological function (the enzyme is involved in glycogen catabolism)
Temperature optimum: 37 °C (assay at)

Pey, A.L. pH-dependent relationship between thermodynamic and kinetic stability in the denaturation of human phosphoglycerate kinase 1 (2014), Biochimie, 103, 7-15.
Organisms: Homo sapiens
Protein: PGK1 (P00558) (gene PGK1)
Natural substrates and products: ATP + 3-phospho-D-glycerate <=> ADP + 3-phospho-D-glyceroyl phosphate
Cofactors: ATP
Metals and ions: Mg2+ (required)
Function: malfunction (mutations in hPGK1 cause human PGK1 deficiency, a rate metabolic conformational disease. Most of these mutations cause protein kinetic destabilization by significant changes in the structure/energetics of the transition state for irreversible denaturation. Protein kinetic destabilization by acidic pH is strongly linked to lower thermodynamic stability, while in disease-causing mutations seems to be linked to lower unfolding cooperativity. The plasticity of the hPGK1 denaturation mechanism responds differently to changes in pH and in disease-causing mutations); protein conformation, thermodynamic and kinetic stability in hPGK1, overview. pH-Dependent linkage between decreased thermal kinetic stability and thermodynamic stability. hPGK1 remains in a native conformation at pH 5-8, but undergoes a conformational transition to a molten globule-like state at acidic pH. hPGK1 kinetic stability remains essentially constant at pH 6-8, but is significantly reduced when pH is decreased from pH 6 to pH 5. This decrease in kinetic stability is caused by significant changes in the energetic/structural balance of the denaturation transition state, which diverge from those found for disease-causing mutations. Protein kinetic destabilization by acidic pH is strongly linked to lower thermodynamic stability, while in disease-causing mutations seems to be linked to lower unfolding cooperativity. The plasticity of the hPGK1 denaturation mechanism responds differently to changes in pH and in disease-causing mutations; physiological function (human phosphoglycerate kinase 1 is a glycolytic enzyme essential for ATP synthesis, and it is implicated in different pathological conditions such as inherited diseases, oncogenesis and activation of drugs for cancer and viral treatments. Enzyme PGK catalyzes the reversible phosphotransfer from ATP to 3-phosphoglycerate yielding ADP and 1,3-biphosphoglycerate, an essential step for ATP synthesis in the glycolytic pathway)
pH stability: 5-8 (hPGK1 remains in a native conformation at pH 5-8, but undergoes a conformational transition to a molten globule-like state at acidic pH. hPGK1 kinetic stability remains essentially constant at pH 6-8, but is significantly reduced when pH is decreased from pH 6 to pH 5)
Names used: 3-phosphoglycerate 1-phosphotransferase; PGK1; phosphoglycerate kinase 1

Reddy, G.K.; Wendisch, V.F. Characterization of 3-phosphoglycerate kinase from Corynebacterium glutamicum and its impact on amino acid production (2014), BMC Microbiol., 14, 54.
Organisms: Corynebacterium glutamicum, Corynebacterium glutamicum ATCC 13032
Protein: pgk (Q01655) (gene cg1790 or pgk) [Corynebacterium glutamicum, Corynebacterium glutamicum ATCC 13032]
Natural substrates and products: ATP + 3-phospho-D-glycerate -> ADP + 3-phospho-D-glyceroyl phosphate [Corynebacterium glutamicum, Corynebacterium glutamicum ATCC 13032]; 3-phosphoglycerate kinase catalyzes phosphoryl transfer from 1,3-biphosphoglycerate to ADP to yield 3-phosphoglycerate and ATP in substrate chain phosphorylation [Corynebacterium glutamicum, Corynebacterium glutamicum ATCC 13032]
Cofactors: ATP [Corynebacterium glutamicum]
Metals and ions: Mg2+ (required, most effective divalent metal ion) [Corynebacterium glutamicum]
Activators (+): no effects by glycerol-2-phosphate, glycerol-3-phosphate, glucose-6-phosphate, fructose-6-phosphate, fructose-1, 6-bisphosphate, phosphoenolpyruvate, pyruvate, acetate, L-lysine, L-alanine, L-glutamate, GTP, and AMP on the enzyme activity [Corynebacterium glutamicum]
Inhibitors (-): ADP (competitive inhibition, 50% inhibition at 0.1 mM) [Corynebacterium glutamicum]; Ca2+ [Corynebacterium glutamicum]; Cd2+ [Corynebacterium glutamicum]; Co2+ [Corynebacterium glutamicum]; Mn2+ [Corynebacterium glutamicum]; no effects by glycerol-2-phosphate, glycerol-3-phosphate, glucose-6-phosphate, fructose-6-phosphate, fructose-1, 6-bisphosphate, phosphoenolpyruvate, pyruvate, acetate, L-lysine, L-alanine, L-glutamate, GTP, and AMP on the enzyme activity [Corynebacterium glutamicum]; Ni2+ [Corynebacterium glutamicum]; Zn2+ [Corynebacterium glutamicum]
Ki: 0.45 mM for Zn2+ (pH 7.4, 30°C, recombinant His-tagged enzyme) [Corynebacterium glutamicum]
KM: 0.11 mM for ATP (pH 7.4, 30°C, recombinant enzyme) [Corynebacterium glutamicum]; 0.26 mM for 3-phospho-D-glycerate (pH 7.4, 30°C, recombinant enzyme) [Corynebacterium glutamicum]
Specific activity: 150-220 µmol/min/mg (pH 7.4, 30°C, recombinant His-tagged enzyme) [Corynebacterium glutamicum]
Function: physiological function (3-phosphoglycerate kinase catalyzes phosphoryl transfer from 1,3-biphosphoglycerate to ADP to yield 3-phosphoglycerate and ATP in substrate chain phosphorylation. The enzyme is essential for growth of the organism with carbon sources requiring glycolysis and gluconeogenesis, critical role of PGK in) [Corynebacterium glutamicum]
Variants: construction of an enzyme knockout pgkDELTA mutant [Corynebacterium glutamicum]
Subunits: homodimer (2 * 47000, SDS-PAGE) [Corynebacterium glutamicum]
Molecular weight: 47000 Da (2 * 47000, SDS-PAGE) [Corynebacterium glutamicum]; 104000 Da (recombinant His-tagged enzyme, gel filtration) [Corynebacterium glutamicum]
pH optimum: 7-7.4 (recombinant His-tagged enzyme) [Corynebacterium glutamicum]
pH range: 4.5-9.8 (10% of PGK activity remaining at pH 4.5 and 33% at pH 8.9, maximal activity at pH 7.0-7.4) [Corynebacterium glutamicum]
Temperature optimum: 50-65 °C (recombinant His-tagged enzyme) [Corynebacterium glutamicum]
Temperature range: 20-65 °C (enzyme protein precipitation was observed above 65°C) [Corynebacterium glutamicum]
Cloning: gene pgk, phylogenetic analysis, recombinant expression as soluble N-terminally His-tagged enzyme in Escherichia coli. Gene pgk is overexpressed in L-arginine and L-ornithine production strains and the production increases by 8% and by 17.5%, respectively [Corynebacterium glutamicum]
Purification: recombinant soluble His-tagged enzyme from Escherichia coli [Corynebacterium glutamicum]
Names used: 3-phosphoglycerate kinase [Corynebacterium glutamicum]; PGK [Corynebacterium glutamicum]

Barros-Alvarez, X.; Caceres, A.J.; Michels, P.A.; Concepcion, J.L.; Quinones, W. The phosphoglycerate kinase isoenzymes have distinct roles in the regulation of carbohydrate metabolism in Trypanosoma cruzi (2014), Exp. Parasitol., 143, 39-47.
Organisms: Trypanosoma cruzi
Protein: pgk-B (Q95PK8), pgk-A (Q95PK9) (isozyme PGKC, gene pgk-C; pgk-B (Q95PK8): isozyme PGKB, gene pgk-B; pgk-A (Q95PK9): isozyme PGKA, gene pgk-A)
Natural substrates and products: ATP + 3-phospho-D-glycerate -> ADP + 3-phospho-D-glyceroyl phosphate
Cofactors: ATP
Metals and ions: Mg2+ (required)
Inhibitors (-): ATP (isozyme PGKC is partly inhibited by 0.13 mM); suramin
Ki: 0.0101 mM for suramin (versus ATP, pH 7.5, 22°C); 0.0121 mM for suramin (versus 3-phospho-D-glycerate, pH 7.5, 22°C); 0.27 mM for ATP (isozyme PGKC, pH 7.5, 22°C)
KM: Michaelis-Menten kinetics; 0.01 mM for ATP (isozyme PGKC, pH 7.5, 22°C); 0.174 mM for 3-phospho-D-glycerate (native isozyme PGKA, pH 7.5, 22°C); 0.192 mM for 3-phospho-D-glycerate (isozyme PGKC, pH 7.5, 22°C); 0.217 mM for ATP (native isozyme PGKA, pH 7.5, 22°C); 0.236 mM for ATP (recombinant wild-type isozyme PGKA, pH 7.5, 22°C); 0.63 mM for 3-phospho-D-glycerate (recombinant truncated isozyme PGKA mutant, pH 7.5, 22°C); 0.64 mM for ATP (recombinant truncated isozyme PGKA mutant, pH 7.5, 22°C); 0.85 mM for 3-phospho-D-glycerate (recombinant wild-type isozyme PGKA, pH 7.5, 22°C)
Specific activity: 1.12 µmol/min/mg (purified truncated enzyme mutant, pH 7.5, 22°C)
Localisation: cytosol; glycosome
Source tissue: amastigote; epimastigote; differential expression of the PGK isoenzymes in amastigote, trypomastigote and epimastigote forms, quantitative RT-PCR expression analysis, overview; trypomastigote
Variants: construction of a mutant not possessing the 80 amino-acids insertion in its N-terminal domain, the PGKA N-terminal 80 amino-acids insertion is deleted by site-directed mutagenesis, obtaining an internally truncated rPGKA with a molecular weight of 48 kDa
Subunits: monomer (1 * 47000, wild-type isozyme PGKC, SDS-PAGE); monomer (1 * 52000, wild-type isozyme PGKA, SDS-PAGE, 1 * 48000, truncated enzyme mutant, SDS-PAGE)
Molecular weight: 47000 Da; 48000 Da (recombinant truncated mutant enzyme, gel filtration); 52000 Da; 57000 Da (recombinant wild-type enzyme, gel filtration)
pH optimum: 7.5 (assay at); 8 (recombinant isozyme PGKA)
Temperature optimum: 22 °C (assay at room temperature)
Cloning: gene pgk-A, quantitative RT-PCR enzyme expression analysis, recombinant expression of N-terminally His-tagged wild-type and truncated mutant enzymes and of the 80 amino acids long peptide corresponding to the PGKA N-terminal insertion in Escherichia coli strain BL21(DE3); gene pgk-B, quantitative RT-PCR enzyme expression analysis; gene pgk-C, quantitative RT-PCR enzyme expression analysis
Purification: recombinant N-terminally His-tagged wild-type and truncated mutant enzymes and 80 amino acids long peptide corresponding to the PGKA N-terminal insertion to homogeneity from Escherichia coli strain BL21(DE3) by metal affinity chromatography
Names used: PGK; pgk-B; PGKA; PGKB; PGKC

Azevedo, A.; Toledo, J.S.; Defina, T.; Pedrosa, A.L.; Cruz, A.K. Leishmania major phosphoglycerate kinase transcript and protein stability contributes to differences in isoform expression levels (2015), Exp. Parasitol., 159, 222-226.
Organisms: Leishmania major, Leishmania major LT252
Protein: PGKC (P50312), PGKB (Q27683) (PGKC (P50312): isozyme PGKC; gene PGKC codes for the glycosomal isoform of the enzyme; PGKB (Q27683): isozyme PGKB; gene PGKB codes for the cytosolic isoform of the enzyme) [Leishmania major, Leishmania major LT252]
Natural substrates and products: ATP + 3-phospho-D-glycerate -> ADP + 3-phospho-D-glyceroyl phosphate [Leishmania major, Leishmania major LT252]
Cofactors: ATP [Leishmania major]
Metals and ions: Mg2+ (required) [Leishmania major]
Function: evolution (the PGKB transcript is approximately three-fold more abundant than the PGKC transcript in promastigotes) [Leishmania major]
Localisation: cytosol [Leishmania major]; glycosome [Leishmania major]
Source tissue: promastigote [Leishmania major]
Cloning: gene PGKB, investigation of the stability of PGKB transcript using reverse transcriptase-quantitative polymerase chain reaction (RT-qPCR) in combination with transcription and trans-splicing inhibitors, sinefungin and actinomycin D [Leishmania major]; gene PGKC, investigation of the stability of PGKB transcript using reverse transcriptase-quantitative polymerase chain reaction (RT-qPCR) in combination with transcription and trans-splicing inhibitors, sinefungin and actinomycin D [Leishmania major]
Names used: PGKB [Leishmania major]; PGKC [Leishmania major]

Hong, Y.; Huang, L.; Yang, J.; Cao, X.; Han, Q.; Zhang, M.; Han, Y.; Fu, Z.; Zhu, C.; Lu, K.; Li, X.; Lin, J. Cloning, expression and enzymatic characterization of 3-phosphoglycerate kinase from Schistosoma japonicum (2015), Exp. Parasitol., 159, 37-45.
Organisms: Schistosoma japonicum
Protein: PGK1 (C1LT16)
Natural substrates and products: ATP + 3-phospho-D-glycerate -> ADP + 3-phospho-D-glyceroyl phosphate
Cofactors: ATP
Metals and ions: Mg2+ (required)
Specific activity: 125 µmol/min/mg (purified recombinant enzyme, pH 7.6, 25°C)
Source tissue: Differential expression of SjPGK during development, overview. The enzyme SjPGK is expressed in all investigated developmental stages and at a higher transcript levels in 21- and 42-d worms. The SjPGK mRNA level is significantly downregulated in 10-d schistosomula from Wistar rats (non-susceptible host)
Subunits: x * 44000, about, sequence calculation, x * 47000, recombinant His-tagged enzyme, SDS-PAGE
Molecular weight: 44000 Da; 47000 Da
pH optimum: 8-9 (recombinant enzyme)
pH range: 7.5-10.5 (activity range, profile, overview)
Temperature optimum: 35 °C (recombinant enzyme)
Temperature range: 10-60 °C (activity range, profile, overview)
pI: 6.57 (sequence calculation)
pH stability: 8-9 (recombinant enzyme, highly stable at)
Thermal stability: 30-40 °C (recombinant enzyme, highly stable at)
Cloning: gene pgk1, sequence comparisons and phylogenetic tree, real-time quantitative reverse transcription PCR enzyme expression analysis, recombinant expression of the his-tagged enzyme in Escherichia coli strain BL21 in supernatant and inclusion bodies
Purification: recombinant His-tagged enzyme from Escherichia coli strain BL21 by nickel affinity chromatgraphy
Names used: 3-phosphoglycerate kinase; PGK1 (UniProt); SjPGK

Bowler, M.W. Conformational dynamics in phosphoglycerate kinase, an open and shut case? (2013), FEBS Lett., 587, 1878-1883.
Organisms: Homo sapiens
Reaction and mechanism: ATP + 3-phospho-D-glycerate = ADP + 3-phospho-D-glyceroyl phosphate (catalytic mechanism and cycle, conformational changes for substrate binding and positioning, overview)
Natural substrates and products: ATP + 3-phospho-D-glycerate -> ADP + 3-phospho-D-glyceroyl phosphate
Cofactors: ATP
Metals and ions: Mg2+ (required)
Function: Brownian forces acting on the protein are the dominant factor in the catalytic cycle, the enzyme has evolved measures to harness this force for efficient catalysis. PGK is composed of two domains with the 3-phospho-D-glycerate or 3-phospho-D-glyceroyl phosphate binding site in the N-domain and the nucleotide binding site in the C-domain. In the absence of substrates, the enzyme is in an open conformation in which the two sites are separated and exposed to the solvent for rapid substrate/product exchange. In order for catalysis to occur, hinge bending leads to a closed conformation that results the formation of the active site and the correct placement of the substrates for nucleophilic attack. Structure of open and closed enzyme conformation, modelling, overview; physiological function (PGK is the enzyme responsible for the first ATP generating step of glycolysis, The enzyme implicated in oncogenesis and the in vivo activation of L-nucleoside pro-drugs effective against retroviruses. Its mechanism requires considerable hinge bending to bring the substrates into proximity in order for phosphoryl transfer to occur. PGK activity is used as a signalling mechanism in oncogenesis, where it displays activity as a disulphide reductase)
Names used: PGK

Wang, Y.T.; Huang, H.Y.; Tsai, M.A.; Wang, P.C.; Jiang, B.H.; Chen, S.C. Phosphoglycerate kinase enhanced immunity of the whole cell of Streptococcus agalactiae in tilapia, Oreochromis niloticus (2014), Fish Shellfish Immunol., 41, 250-259.
Organisms: Streptococcus agalactiae, Streptococcus agalactiae SA95530
Function: physiological function (the surface located enzyme functions as an antigen in the host tilapia, Oreochromis niloticus, infected by Streptococcus agalactiae. The enzyme subunit can be used as vaccine in tilapia, overview) [Streptococcus agalactiae]
Localisation: cell surface [Streptococcus agalactiae]
Cloning: gene pgk, sequence comparison, recombinant expression of His-tagged enzyme in Escherichia coli strain BL21(DE3) [Streptococcus agalactiae]
Purification: recombinant His-tagged enzyme from Escherichia coli strain BL21(DE3) by nickel affinity chromatography [Streptococcus agalactiae]
Names used: PGK [Streptococcus agalactiae]

Liu, X.X.; Zhang, H.; Shen, X.F.; Liu, F.J.; Liu, J.; Wang, W.J. Characteristics of testis-specific phosphoglycerate kinase 2 and its association with human sperm quality (2016), Hum. Reprod., 31, 273-279.
Organisms: Homo sapiens
Protein: PGK1 (P00558), PGK2 (P07205) (PGK1 (P00558): gene PGK1; PGK2 (P07205): gene pgk2)
Natural substrates and products: ATP + 3-phospho-D-glycerate -> ADP + 3-phospho-D-glyceroyl phosphate
Cofactors: ATP
Metals and ions: Mg2+ (required)
Function: physiological function (PGK1 is involved in spermatogenesis and is related to sperm motility); physiological function (PGK2 is involved in spermatogenesis and is related to sperm motility)
Source tissue: germ cell; immunohistochemic enzyme analysis, overview; Sertoli cell; spermatozoon (PGK1 is mainly expressed in spermatogonia and Sertoli cells); spermatozoon (PGK2 is mainly expressed in round spermatids and spermatocytes); testis (PGK1 and PGK2 had distinct cellular localizations in testicular germ cells. PGK1 is significantly decreased in the testes of elderly men); testis (testis-specific phosphoglycerate kinase 2. PGK1 and PGK2 have distinct cellular localizations in testicular germ cells. PGK2 is significantly decreased in the testes of elderly men)
Cloning: gene pgk1, quantitative RT-PCR enzyme expression analysis; gene pgk2, quantitative RT-PCR enzyme expression analysis
Names used: PGK1; PGK2; phosphoglycerate kinase 1; phosphoglycerate kinase 2; testis-specific phosphoglycerate kinase 2

Morisse, S.; Michelet, L.; Bedhomme, M.; Marchand, C.H.; Calvaresi, M.; Trost, P.; Fermani, S.; Zaffagnini, M.; Lemaire, S.D. Thioredoxin-dependent redox regulation of chloroplastic phosphoglycerate kinase from Chlamydomonas reinhardtii (2014), J. Biol. Chem., 289, 30012-30024.
Organisms: Chlamydomonas reinhardtii
Protein: CHLRE_11g467770v5 (A8JC04)
Natural substrates and products: ATP + 3-phospho-D-glycerate -> ADP + 3-phospho-D-glyceroyl phosphate
Cofactors: ATP
Metals and ions: Mg2+ (essentially required)
Activators (+): the oxidized CrPGK1 retains 25% of its maximal activity and is fully activated by reducing treatments, leading to a 4fold activation
Inhibitors (-): PGK1 activity is inhibited by the formation of a single regulatory disulfide bond Cys227-Cys361 with a low midpoint redox potential
KM: Michaelis-Menten kinetics, kinetic analysis or CrPGK1, overview; 0.31 mM for ATP (pH 7.9, 25°C, recombinant oxidized wild-type enzyme); 0.35 mM for 3-phospho-D-glycerate (pH 7.9, 25°C, recombinant oxidized wild-type enzyme); 0.37 mM for 3-phospho-D-glycerate (pH 7.9, 25°C, recombinant reduced wild-type enzyme); 0.4 mM for ATP (pH 7.9, 25°C, recombinant reduced wild-type enzyme)
kcat: 28.5 s-1 for ATP (pH 7.9, 25°C, recombinant oxidized wild-type enzyme); 28.5 s-1 for 3-phospho-D-glycerate (pH 7.9, 25°C, recombinant oxidized wild-type enzyme); 83.4 s-1 for ATP (pH 7.9, 25°C, recombinant reduced wild-type enzyme); 84.7 s-1 for 3-phospho-D-glycerate (pH 7.9, 25°C, recombinant reduced wild-type enzyme)
kcat/KM: 81.4 mM-1 s-1 for 3-phospho-D-glycerate (pH 7.9, 25°C, recombinant oxidized wild-type enzyme); 91.9 mM-1 s-1 for ATP (pH 7.9, 25°C, recombinant oxidized wild-type enzyme); 208.5 mM-1 s-1 for ATP (pH 7.9, 25°C, recombinant reduced wild-type enzyme); 229 mM-1 s-1 for 3-phospho-D-glycerate (pH 7.9, 25°C, recombinant reduced wild-type enzyme)
Function: metabolism (PGK1 is a potentially light-modulated Calvin-Benson cycle enzyme); three-dimensional enzyme structure modeling and molecular dynamics, overview; physiological function (thioredoxin-dependent redox regulation of chloroplastic phosphoglycerate kinase via oxidoreduction of the Cys227-Cys361 disulfide bond. Based on molecular mechanics calculation, the formation of the disulfide is proposed to impose structural constraints in the C-terminal domain of the enzyme that may lower its catalytic efficiency)
Localisation: chloroplast
Variants: C108S (site-directed mutagenesis, the mutant enzyme is almost completely inactive under oxidizing conditions (DTTox), but is strongly reactivated in the presence of DTTred, suggesting that the absence of Cys108 does not alter the sensitivity of the protein to the redox environment); C227S (site-directed mutagenesis, the mutant is contitutively active and is totally insensitive to oxidizing treatments, and no variation of protein activity is observed after incubation with DTTred. Absence of Cys227 allows the mutant proteins to maintain a fully active conformation comparable with the reduced wild-type enzyme); C361S (site-directed mutagenesis, the mutant is contitutively active and is totally insensitive to oxidizing treatments, and no variation of protein activity is observed after incubation with DTTred. Absence of Cys361 allows the mutant proteins to maintain a fully active conformation comparable with the reduced wild-type enzyme)
Subunits: monomer (1 * 45000, oxidized enzyme form, SDS-PAGE); CrPGK1 is a monomeric enzyme with two distinct domains, wild-type and mutant enzyme structures by dynamic light scattering. Peptide mass fingerprinting of CrPGK1-WT and CrPGK1-C227Smutant after trypsin digestion, overview
Molecular weight: 45000 Da
pH optimum: 7.9 (assay at)
Temperature optimum: 25 °C (assay at)
Oxidation stability: the oxidized CrPGK1 retains 25% of its maximal activity and is fully activated by reducing treatments, leading to a 4fold activation
Cloning: gene PGK1, recombinant expression of wild-type and mutant His-tagged enzymes in Escherichia coli strain BL21(DE3)
Purification: recombinant His-tagged wild-type and mutant enzymes from Escherichia coli strain BL21(DE3) by nickel affinity chromatography
Names used: PGK1

Joshi, R.; Karan, R.; Singla-Pareek, S.L.; Pareek, A. Ectopic expression of Pokkali phosphoglycerate kinase-2 (OsPGK2-P) improves yield in tobacco plants under salinity stress (2016), Plant Cell Rep., 35, 27-41.
Organisms: Oryza sativa
Protein: Os02g0169300 (Q6H6C7) (salt tolerant landrace cv. Pokkali and salt-sensitive cv. IR64, gene OsPgk2a or Os02g07260, isozyme OsPGK2a)
Natural substrates and products: ATP + 3-phospho-D-glycerate -> ADP + 3-phospho-D-glyceroyl phosphate
Cofactors: ATP
Metals and ions: Mg2+ (required)
Function: physiological function (phosphoglycerate kinase plays a major role for ATP production during glycolysis and 1, 3-bisphosphoglycerate production to participate in the Calvin cycle for carbon fixation in plants)
Expression: up-regulated (expression of OsPGK2 in cv. IR64 is induced late, i.e., from 48 h of salinity stress till 96 h. In contrast, in case of landrace Pokkali, its expression is seen at a very basal level even in control samples which shows a continuous increase up to 96 h of salinity stress. High levels of OsPGK2 protein are detected in shoots of Pokkali even under non-stress conditions while the salinity-sensitive cv. IR64 does not show detectable levels even after 24 h of salinity stress)
Source tissue: leaf; very high transcript abundance for OsPgk2 is noted at all the developmental stages, especially at two most stress sensitive developmental stages, i.e. seedling and reproductive stage. High levels of OsPGK2 protein are detected in shoots of Pokkali even under non-stress conditions while the salinity-sensitive cv. IR64 does not show detectable levels even after 24 h of salinity stress; seed; seedling; shoot
Subunits: x * 42100, about, sequence calculation
Molecular weight: 42100 Da
pI: 5.57 (sequence calculation)
Cloning: gene OsPgk2a-P or Os02g07260, genotype Pokkali, DNA and amino acid sequence determination and analysis, sequence comparisons, phylogenetic analysis, recombinant ectopic expression of splicing variant OsPgk2a-P in transgenic tobacco by Agrobacterium-mediated transformation improves its salinity stress tolerance by higher chlorophyll retention and enhances proline accumulation, besides maintaining better ion homeostasis. Ectopically expressing OsPgk2a-P transgenic tobacco plants show a tall phenotype with more number of pods than wild-type plants. The number of stomata in wild-type and ectopically expressing OsPgk2a-P plants. Transgenic plants show significantly higher stomatal density than wild-type plants. Morphology of stomata is normal and no heteromorphic stomata are observed
Names used: OsPGK2

Cheng, S.F.; Huang, Y.P.; Chen, L.H.; Hsu, Y.H.; Tsai, C.H. Chloroplast phosphoglycerate kinase is involved in the targeting of Bamboo mosaic virus to chloroplasts in Nicotiana benthamiana plants (2013), Plant Physiol., 163, 1598-1608.
Organisms: Nicotiana benthamiana
Protein: Q42961
Natural substrates and products: ATP + 3-phospho-D-glycerate -> ADP + 3-phospho-D-glyceroyl phosphate
Cofactors: ATP
Metals and ions: Mg2+ (required)
Function: malfunction (reduction of PGK decreases the accumulation of Bamboo mosaic virus BaMV coat protein); physiological function (phosphoglycerate kinase is an ATP-generating enzyme that acts in the glycolytic, gluconeogenic, and photosynthetic pathways. Chloroplast phosphoglycerate kinase is involved in the targeting of Bamboo mosaic virus to chloroplasts in Nicotiana benthamiana plants, the BaMV replicative intermediate exists in chloroplasts)
Localisation: chloroplast (chl-PGK is encoded in the nucleus and translated to produce a 50-kD precursor protein and is then processed into mature 43 kD in the chloroplast)
Source tissue: leaf
Post-translational modification: proteolytic modification (chl-PGK is encoded in the nucleus and translated to produce a 50-kD precursor protein and is then processed into mature 43 kD in the chloroplast)
Variants: construction of GFP-tagged mutants: the transit peptide deletion mutant NOTP-PGK and the nucleus location mutant NLS-PGK. Generation of PGK-knockdown protoplasts
Subunits: x * 50000, premature enzyme, SDS-PAGE, x * 43000, n´mature enzyme, SDS-PAGE
Molecular weight: 43000 Da; 50000 Da
Cloning: transient expression of two mislocalized GFP-tagged PGK mutants NOTP-PGK and NLS-PGK in cytoplasm and nucleus, respectively
Names used: chl-PGK

Palmai, Z.; Seifert, C.; Graeter, F.; Balog, E. An allosteric signaling pathway of human 3-phosphoglycerate kinase from force distribution analysis (2014), PLoS Comput. Biol., 10, e1003444.
Organisms: Homo sapiens
Function: indispensable for the phosphoryl transfer reaction is a large conformational change from an inactive open to an active closed conformation via a hinge motion that should bring substrates into close proximity, molecular dynamics simulations, network-like representation of significant changes in inter-atomic forces, hydrogen-bond network in hinge bending region of apo and complexed hPGK, overview; physiological function (3-phosphogycerate kinase is a two domain enzyme, which transfers a phosphate group between its two substrates, 1,3-bisphosphoglycerate bound to the N-domain and ADP bound to the C-domain)
Names used: 3-phosphoglycerate kinase; PGK

Schäfer, T.; Schönheit, P. Gluconeogenesis from pyruvate in the hyperthermophilic archaeon Pyrococcus furiosus involvement of reactions of the Embden-Meyerhof pathway (1993), Arch. Microbiol., 159, 354-363 .
Organisms: Pyrococcus furiosus
Protein: pgk (P61883)
Substrates and products: ATP + 3-phospho-D-glycerate -> ADP + 3-phospho-D-glyceroyl phosphate
Metals and ions: Mg2+ (dependent on Mg2+, saturated at 5 mM concentration)
KM: 2 mM for 3-phospho-D-glycerate (50°C, pH not specified in the publication); 2.7 mM for ATP (50°C, pH not specified in the publication)
Specific activity: 0.011 µmol/min/mg (50°C, pH not specified in the publication); 0.022 µmol/min/mg (60°C, pH not specified in the publication)
Temperature optimum: 50 °C (assay at)
Names used: phosphoglycerate kinase

Patil, Y.; Junghare, M.; Müller, N. Fermentation of glycerol by Anaerobium acetethylicum and its potential use in biofuel production (2017), Microb. Biotechnol., 10, 203-217 .
Organisms: Anaerobium acetethylicum
Protein: A0A1D3TPD1
Substrates and products: enzymes is confirmed by total proteome analysis of glycerol-grown cells
Function: metabolism (anaerobic fermentative metabolism of glycerol. Proteome analysis as well as enzyme assays performed in cell-free extracts demonstrate that glycerol is degraded via glyceraldehyde-3-phosphate, which is further metabolized through the lower part of glycolysis leading to formation of mainly ethanol and hydrogen)
Application: biofuel production (proteome analysis as well as enzyme assays performed in cell-free extracts demonstrates that glycerol is degraded via glyceraldehyde-3-phosphate, which is further metabolized through the lower part of glycolysis leading to formation of mainly ethanol and hydrogen. Fermentation of glycerol to ethanol and hydrogen by this bacterium represents a remarkable option to add value to the biodiesel industries by utilization of surplus glycerol)

McCormick, N.E.; Forget, S.M.; Syvitski, R.T.; Jakeman, D.L. MgF3- and AlF4- transition state analogue complexes of yeast phosphoglycerate kinase (2017), Biochem. Cell Biol., 95, 295-303 .
Organisms: Saccharomyces cerevisiae
Natural substrates and products: ATP + 3-phospho-D-glycerate <=> ADP + 3-phospho-D-glyceroyl phosphate
Metals and ions: Mg2+ (required for activity)
Names used: PGK

Kumar, R.; Ahmad, F.; Rathaur, S. Characterization of filarial phosphoglycerate kinase (2019), Biochimie, 165, 258-266 .
Organisms: Brugia malayi, Setaria cervi
Protein: bma-pgk-1 (A0A0H5S3P5), A0A4E9EYJ5 [Brugia malayi]; A0A0M4FXK5 [Setaria cervi]
Natural substrates and products: ATP + 3-phospho-D-glycerate -> ADP + 3-phospho-D-glyceroyl phosphate [Setaria cervi, Brugia malayi]
Metals and ions: Ca2+ (a significant increase (1.8 times) in enzyme activity is observed in the co-presence of calmodulin (0.001 mM) and CaCl2 (0.01 mM). The enzyme activity remains unaltered in the presence of either calcium or calmodulin alone) [Brugia malayi]; Ca2+ (the enzyme is activated up to 85% in the presence of 0.01 mM Ca2+) [Setaria cervi]
Activators (+): Calmodulin (a significant increase (1.8 times) in enzyme activity is observed in the co-presence of calmodulin (0.001 mM) and CaCl2 (0.01 mM). The enzyme activity remains unaltered in the presence of either calcium or calmodulin alone) [Brugia malayi]; Calmodulin (the enzyme is activated up to 85% in the presence of 0.001 mM calmodulin) [Setaria cervi]
Inhibitors (-): Ca2+ (5.0 mM Ca2+ results in 40% inhibition of activity) [Setaria cervi]; EDTA [Brugia malayi, Setaria cervi]
Source tissue: adult [Setaria cervi, Brugia malayi]; microfilarial stage (highest expression) [Setaria cervi, Brugia malayi]
Subunits: x * 45000, SDS-PAGE [Brugia malayi]
Purification: Ni-NTA column chromatography [Brugia malayi]
Names used: PGK [Setaria cervi, Brugia malayi]